EC 3.4.21.20: cathepsin G (BRENDA) (part 2 of 5)
Reaction: specificity similar to chymotrypsin C

Substrates and products:
- cathepsin G prefers aromatic or positively charged residues at P1 position, e.g. Phe, Tyr, Lys, or Arg, substrate specificity and active site structure analysis, overview; Homo sapiens [Korkmaz 2008a]
- human cathepsin G has broad chymotryptic activity, cleaving after Trp, Phe, and Tyr, with little preference for Tyr versus Phe. It also has substantial Leu-ase and Met-ase activity, with little or no ability to cleave after P1 acidic residues (granzyme B-like Asp-ase activity) and small aliphatic residues (neutrophil elastase-like activity). Its most unique feature, however, is tryptic activity, which is as strong as its Tyr-cleaving chymotryptic activity and is largely Lys-specific; Homo sapiens [Raymond 2010]
- lactoferrin is not proteolytically degraded by the enzyme; Homo sapiens [Eipper 2016]
- no activity with PAR1-mutant A2F and PAR4 mutant G1P; Homo sapiens [Sambrano 2000]
- no activity with interleukin-4, interleukin-5, or interleukin-10; Homo sapiens [Fu 2017]
- no activity with succinyl-AAPI-4-nitroanilide, succinyl-AAPA-4-nitroanilide, succinyl-AAPV-4-nitroanilide, succinyl-VLGR-4-nitroanilide, Z-GPR-4-nitroanilide, acetyl-YVAD-4-nitroanilide, acetyl-VEID-4-nitroanilide, and acetyl-IEPD-4-nitroanilide; Homo sapiens [Thorpe 2018]
- specificity with synthetic fluorogenic/chromogenic substrates, preference for aromatic residues at P1 position, specificity at other positions, overview; Homo sapiens [Wysocka 2007]
- specificity with synthetic fluorogenic/chromogenic substrates, the enzyme prefers Ser at P1' position and Trp at the P2' position, overview; Homo sapiens [Lesner 2008]
- the mouse enzyme lacks the tryptic, Leu-ase and Met-ase activity of the human enzyme, and even its chymotryptic profile is narrower, showing preference for Tyr over Phe and little inclination to cleave after Trp; Mus musculus [Raymond 2010]
- (7-aminocoumarin-4-yl)acetyl-Gly-His(Bzl)-Tle-Pro-Phe-norvaline-Asp-3-Pal-Gly-Lys(DNP)-Gly-NH2 + H2O -> (7-aminocoumarin-4-yl)acetyl-Gly-His(Bzl)-Tle-Pro-Phe + norvaline-Asp-3-Pal-Gly-Lys(DNP)-Gly-NH2; Homo sapiens [Groborz 2019]
- (7-aminocoumarin-4-yl)acetyl-Gly-His(Bzl)-Tle-Pro-Phe-Ser-Asp-Lys(Tfa)-Gly-Lys(DNP)-Gly-NH2 + H2O -> (7-aminocoumarin-4-yl)acetyl-Gly-His(Bzl)-Tle-Pro-Phe + Ser-Asp-Lys(Tfa)-Gly-Lys(DNP)-Gly-NH2; Homo sapiens [Groborz 2019]
- (7-aminocoumarin-4-yl)acetyl-Gly-His(Bzl)-Tle-Pro-Phe-Ser-Asp-Met(O)-Gly-Lys(DNP)-Gly-NH2 + H2O -> (7-aminocoumarin-4-yl)acetyl-Gly-His(Bzl)-Tle-Pro-Phe + Ser-Asp-Met(O)-Gly-Lys(DNP)-Gly-NH2; Homo sapiens [Groborz 2019]
- (7-aminocoumarin-4-yl)acetyl-Gly-Phe(F)5-Tle-Pro-Phe-norvaline-Asp-3-Pal-Gly-Lys(DNP)-Gly-NH2 + H2O -> (7-aminocoumarin-4-yl)acetyl-Gly-Phe(F)5-Tle-Pro-Phe + norvaline-Asp-3-Pal-Gly-Lys(DNP)-Gly-NH2; Homo sapiens [Groborz 2019]
- (7-aminocoumarin-4-yl)acetyl-Gly-Phe(F)5-Tle-Pro-Phe-norvaline-Asp-Met(O)2-Gly-Lys(DNP)-Gly-NH2 + H2O -> (7-aminocoumarin-4-yl)acetyl-Gly-Phe(F)5-Tle-Pro-Phe + norvaline-Asp-Met(O)2-Gly-Lys(DNP)-Gly-NH2; Homo sapiens [Groborz 2019]
- 4-(((S)-3-methyl-1-((S)-2-(((S)-1-((4-nitrophenyl)amino)-1-oxo-3-phenylpropan-2-yl)carbamoyl)pyrrolidin-1-yl)-1-oxobutan-2-yl)amino)-4-oxobutanoic acid + H2O -> ?; Homo sapiens [Eipper 2016]
- 4-carboxybutyryl-Phe-2-naphthyl ester + H2O => 4-carboxybutyryrl-Phe + 2-naphthol; Homo sapiens [Tschesche 1984]
- 7-methoxycoumarin-4-yl-acetyl-Phe-Val-Thr-(4-guanidine-L-phenylalanyl)-amino benzoyl-NH2 + H2O -> ?; Homo sapiens [Lesner 2008]
- 7-methoxycoumarin-4-yl-acetyl-Phe-Val-Thr-(4-guanidine-L-phenylalanyl)-Ser-amino benzoyl-NH2 + H2O -> ?; Homo sapiens [Lesner 2008]
- 7-methoxycoumarin-4-yl-acetyl-Phe-Val-Thr-(4-guanidine-L-phenylalanyl)-Ser-Asp-amino benzoyl-NH2 + H2O -> ?; Homo sapiens [Lesner 2008]
- 7-methoxycoumarin-4-yl-acetyl-Phe-Val-Thr-(4-guanidine-L-phenylalanyl)-Ser-Phe-amino benzoyl-NH2 + H2O -> ?; Homo sapiens [Lesner 2008]
- 7-methoxycoumarin-4-yl-acetyl-Phe-Val-Thr-(4-guanidine-L-phenylalanyl)-Ser-Trp-amino benzoyl-NH2 + H2O -> ?; Homo sapiens [Lesner 2008]
- Abz-APEEIMRRQ-EDDnp + H2O -> Abz-APEEI + MRRQ-EDDnp; Homo sapiens [Korkmaz 2008b]
- Abz-EPFWEDQ-EDDnp + H2O -> ?; Homo sapiens [Korkmaz 2008a]
- Abz-GIAPFCDLMPEQ-EDDnp + H2O -> ?; Homo sapiens [Korkmaz 2011]
- Abz-GIATFCDLMPEQ-EDDnp + H2O -> ?; Homo sapiens [Korkmaz 2011]
- Abz-GIATFCMLMPEQ-EDDnp + H2O -> ?; Homo sapiens [Korkmaz 2011]
- Abz-GIATFCPLMPEQ-EDDnp + H2O -> ?; Homo sapiens [Korkmaz 2011]
- Abz-GIATFCRLMPEQ-EDDnp + H2O -> ?; Homo sapiens [Korkmaz 2011]
- Abz-GIATFDMLMPEQ-EDDnp + H2O -> ?; Homo sapiens [Korkmaz 2011]
- Abz-GIATFRMLMPEQ-EDDnp + H2O -> ?; Homo sapiens [Korkmaz 2011]
- Abz-GIATFSMLMPEQ-EDDnp + H2O -> ?; Homo sapiens [Korkmaz 2011]
- Abz-GIATFWMLMPEQ-EDDnp + H2O -> ?; Homo sapiens [Korkmaz 2011]
- Abz-GIEPFSDPMPEQ-EDDnp + H2O -> ?; Homo sapiens [Korkmaz 2011]
- Abz-GIEPKSDPMPEQ-EDDnp + H2O -> ?; Homo sapiens [Korkmaz 2011]
- Abz-GIEPKSDPMPEQ-N-EDDnp + H2O -> ?; Homo sapiens [Korkmaz 2011]
- Abz-TPFSALQ-EDDnp + H2O -> ?; Homo sapiens [Korkmaz 2011]
- Abz-TPKSALQ-EDDnp + H2O -> ?; Homo sapiens [Korkmaz 2011]
- Abz-TPWSALQ-YNO2 + H2O -> ?; Homo sapiens [Korkmaz 2011]
- Abz-VADnVRDRQ-EDDnp + H2O -> Abz-VADnVR + DRQ-EDDnp; Homo sapiens [Korkmaz 2008b]
- Ac-L-Phe-L-Val-L-Thr-(4-amino-L-phenylalanyl)-NH-(3-carbamoyl-4-nitrophenol) + H2O -> Ac-L-Phe-L-Val-L-Thr-4-amino-L-phenylalanine + 5-amino-2-nitrobenzamide; Homo sapiens [Wysocka 2007]
- Ac-L-Phe-L-Val-L-Thr-(4-carboxy-L-phenylalanyl)-NH-(3-carbamoyl-4-nitrophenol) + H2O -> Ac-L-Phe-L-Val-L-Thr-4-carboxy-L-phenylalanine + 5-amino-2-nitrobenzamide; Homo sapiens [Wysocka 2007]
- Ac-L-Phe-L-Val-L-Thr-(4-COOCH3-L-phenylalanyl)-NH-(3-carbamoyl-4-nitrophenol) + H2O -> Ac-L-Phe-L-Val-L-Thr-4-COOCH3-L-phenylalanine + 5-amino-2-nitrobenzamide; Homo sapiens [Wysocka 2007]
- Ac-L-Phe-L-Val-L-Thr-(4-cyano-L-phenylalanyl)-NH-(3-carbamoyl-4-nitrophenol) + H2O -> Ac-L-Phe-L-Val-L-Thr-4-cyano-L-phenylalanine + 5-amino-2-nitrobenzamide; Homo sapiens [Wysocka 2007]
- Ac-L-Phe-L-Val-L-Thr-(4-guanidyl-L-phenylalanyl)-NH-(3-carbamoyl-4-nitrophenol) + H2O -> Ac-L-Phe-L-Val-L-Thr-4-guanidyl-L-phenylalanine + 5-amino-2-nitrobenzamide; Homo sapiens [Wysocka 2007]
- Ac-L-Phe-L-Val-L-Thr-(4-nitro-L-phenylalanyl)-NH-(3-carbamoyl-4-nitrophenol) + H2O -> Ac-L-Phe-L-Val-L-Thr-4-nitro-L-phenylalanine + 5-amino-2-nitrobenzamide; Homo sapiens [Wysocka 2007]
- Ac-L-Phe-L-Val-L-Thr-L-Arg-NH-(3-carbamoyl-4-nitrophenol) + H2O -> Ac-L-Phe-L-Val-L-Thr-L-Arg + 5-amino-2-nitrobenzamide; Homo sapiens [Wysocka 2007]
- Ac-L-Phe-L-Val-L-Thr-L-Lys-NH-(3-carbamoyl-4-nitrophenol) + H2O -> Ac-L-Phe-L-Val-L-Thr-L-Lys + 5-amino-2-nitrobenzamide; Homo sapiens [Wysocka 2007]
- Ac-L-Phe-L-Val-L-Thr-L-Phe-NH-(3-carbamoyl-4-nitrophenol) + H2O -> Ac-L-Phe-L-Val-L-Thr-L-Phe + 5-amino-2-nitrobenzamide; Homo sapiens [Wysocka 2007]
- Ac-L-Phe-L-Val-L-Thr-L-Tyr-NH-(3-carbamoyl-4-nitrophenol) + H2O -> Ac-L-Phe-L-Val-L-Thr-L-Tyr + 5-amino-2-nitrobenzamide; Homo sapiens [Wysocka 2007]
- acetyl-Phe-Val-Thr-(4-guanidine-L-phenylalanyl)-amino benzoyl-NH2 + H2O -> ? (chromogenic cathepsin G substrate); Homo sapiens [Lesner 2008]
- cadherin + H2O -> (not stated); Homo sapiens, Mus musculus [Wang 2014]
- complement component C3 + H2O -> complement component C3a + complement component C3b; Homo sapiens [Maison 1991]
- factor VIII + H2O -> factor VIIIa + peptide (cleavage releases the bound von-Willebrand factor and the corresponding peptide sequence, determination of cleavage sites, overview); Homo sapiens [Gale 2008]
- factor VIIIa + H2O -> factor VIII + peptide; Homo sapiens [Gale 2008]
- Fibronectin + H2O -> ? (hydrolysis after methionine, leucine, phenylalanine, lysine, or arginine residues); Homo sapiens [Sambrano 2000]
- fibronectin + H2O -> peptide fragments (220 kDa substrate in extracellular matrix of human umbilical vein endothelial cells and platelets; product: 162 kDa, 122 kDa, and 92 kDa); Homo sapiens [Bonnefoy 2000]
- fibronectin + H2O => fragments of fibronectin; Homo sapiens [Ledoux 2003]
- glycoprotein Ibalpha subunit + H2O -> ? (from the glycoprotein Ib-IX receptor of human platelets); Homo sapiens [Pidard 1994]
- hemagglutinin + H2O -> ? (assay at pH 5.0, 37°C); Homo sapiens [Reich 2009]
- high molecular mass kininogen + H2O -> peptide fragments (human, 120 kDa; product: after 1 min reaction: 110, 100, and 75 kDa fragments, after 5 min reaction: 10 to 70 kDa fragments, after 60 min: less than 20 kDa fragments); Homo sapiens [Selim 2001]
- human brm protein + H2O -> 160 kDa fragment of brm protein + 20 kDa fragment of brm protein (i.e. hbrm, cleavage in vitro after induction of apoptosis, cleavage pattern; product: the 20 kDa fragment contains a bromodomain from the C-terminus of hbrm, the 160 kDa binds less tightly to he nuclear matrix than the full length protein); Homo sapiens [Biggs 2001]
- intercellular adhesion molecule-1 + H2O -> fragments (i.e. ICAM-1, a membrane glycoprotein consisting of five extracellular Ig-like domains, a transmembrane domain, and a short cytoplasmic tail, all alternate substrate isoforms or mutant substrate forms but the common form, from mouse and human, substrate specificity is influenced by the ability of the ICAM-1 isoforms to form dimers and larger multimeric complexes); Homo sapiens [Robledo 2003]
- Laminin + H2O -> ? (hydrolysis after methionine, leucine, phenylalanine, lysine, or arginine residues); Homo sapiens [Sambrano 2000]
- laminin + H2O -> fragments of laminin; Homo sapiens [Ledoux 2003]
- low-density lipoprotein + H2O -> (not stated); Homo sapiens, Mus musculus [Wang 2014]
- MARS116 + H2O -> ? (i.e. Bt-LC-Suc-Val-Pro-PheP(OPh)2); Homo sapiens [Penczek 2016]
- MARS116 + H2O -> ? (i.e. diphenyl(1-((S)-1-((4-oxo-4-((5-(5-((3aS,4S,6aR)-2-oxohexahydro-1H-thieno[3,4-d]imidazol-4-yl)pentanamido)pentyl)amino)butanoyl)-L-valyl)pyrrolidine-2-carboxamido)-2-phenylethyl)phosphonate. The reaction occurs in the presence of lactoferrin only); Homo sapiens [Eipper 2016]
- MARS123 + H2O -> ? (i.e. bis(4-methoxyphenyl) (1-((S)-1-((5-((3aS,4S,6aR)-3a,6a-dimethyl-2-oxohexahydro-1H-thieno[3,4-d]imidazol-4-yl)pentanoyl)-L-valyl)pyrrolidine-2-carboxamido)-3-methylbutyl)phosphonate. The reaction occurs in the presence of lactoferrin only); Homo sapiens [Eipper 2016]
- MARS125 + H2O -> ? (i.e. diphenyl(1-((S)-1-((5-((3aS,4S,6aR)-3a,6adimethyl-2-oxohexahydro-1H-thieno[3,4-d]imidazol-4-yl)pentanoyl)-L-valyl)pyrrolidine-2-carboxamido)-2-methylpropyl)phosphonate. The reaction occurs in the presence of lactoferrin only); Homo sapiens [Eipper 2016]
- methoxy succinyl-L-alanine-L-alanine-L-proline-L-valine-p-nitroanilide + H2O -> ?; Homo sapiens, Rattus norvegicus [Virca 1984]
- myelin basic protein + H2O -> myelin basic protein peptide fragments; Homo sapiens [Burster 2007]
- myelin basic protein + H2O -> myelin basic protein peptide fragments (substrate is recombinant purified human myelin basic protein, differential processing patterns, overview; product: determination of proteolysis products); Mus musculus [Burster 2007]
- N-acetyl-L-Phe-p-nitrophenyl ester + H2O -> ?; Homo sapiens, Rattus norvegicus [Virca 1984]
- N-acetyl-L-phenylalanyl-L-valyl-L-threonyl-N-(5-amino-2-nitrobenzoyl)-3-pyridin-4-yl-L-alaninamide) + H2O -> N-acetyl-L-phenylalanyl-L-valyl-L-threonyl-3-pyridin-4-yl-L-alanine + 5-amino-2-nitrobenzamide; Homo sapiens [Wysocka 2007]
- N-benzoyl-L-Tyr ethyl ester + H2O -> N-benzoyl-L-Tyr + ethanol; Homo sapiens [Starkey 1976a]
- N-benzoyl-L-tyrosine ethyl ester + H2O -> N-benzoyl-L-tyrosine + ethanol; Homo sapiens, Canis lupus familiaris [Starkey 1976a, Berlov 2001]
- N-carbobenzyloxy-L-Lys-thiobenzylester + H2O -> ?; Homo sapiens [Raymond 2010]
- N-succinyl-Ala-Ala-Pro-Phe-4-nitroanilide + H2O -> N-succinyl-Ala-Ala-Pro-Phe + 4-nitroaniline; Rattus norvegicus, Homo sapiens, Mus musculus, Mus musculus BALB/c [Bjoerk 1990, Sissi 2006, Yui 2005, Stefansson 2004, Wilson 2008]
- N-succinyl-Ala-Ala-Pro-Phe-4-nitroanilide + H2O -> N-succinyl-Ala-Ala-Pro-Phe + 4-nitroaniline (chromogenic substrate); Homo sapiens [Vagnoni 2001, Selim 2001]
- N-succinyl-Ala-Ala-Pro-Phe-p-nitroanilide + H2O -> N-succinyl-Ala-Ala-Pro-Phe + p-nitroaniline (assay at 37°C); Homo sapiens [Dabek 2009]
- N-succinyl-Ala-Ala-Pro-Phe-p-nitroanilide + H2O -> N-succinyl-Ala-Ala-Pro-Phe + p-nitroaniline (assay at pH 7.4, 25°C); Homo sapiens [Tausch 2009]
- N-succinyl-Ala-Ala-Pro-Phe-p-nitroanilide + H2O -> N-succinyl-Ala-Ala-Pro-Phe + p-nitroaniline (assay at pH 7.5, 37°C); Homo sapiens [Kudo 2009]
- N-succinyl-Ala-Ala-Pro-Phe-thiobenzyl ester + H2O -> ? (chromogenic substrate); Homo sapiens [Sambrano 2000]
- N-succinyl-L-Phe-L-Pro-L-Phe-4-nitroanilide + H2O -> N-succinyl-L-Phe-L-Pro-L-Phe + 4-nitroaniline; Mus musculus, Homo sapiens [Raymond 2010]
- N-succinyl-L-Val-L-Pro-L-Phe-4-nitroanilide + H2O -> N-succinyl-L-Val-L-Pro-L-Phe + 4-nitroaniline; Bos taurus, Mus musculus, Homo sapiens [Palesch 2011, Raymond 2010, Zou 2011]
- N-succinyl-Phe-Leu-Phe-thiobenzyl ester + H2O -> ? (chromogenic substrate); Homo sapiens [Tani 2001]
- protease-activated receptor-1 + H2O -> ? (i.e. PAR1, activation of platelets by hydrolysis of the receptor protein); Homo sapiens [Sambrano 2000]
- protease-activated receptor-4 + H2O -> ? (i.e. PAR4, activation of platelets by hydrolysis of the receptor protein); Homo sapiens [Sambrano 2000]
- RANTES 1-68 + H2O -> RANTES 4-68 + peptide (N-terminal proteolytic processing by cathepsin G converts RANTES/CCL5 and related analogs into a truncated 4-68 variant); Homo sapiens [Lim 2006]
- succinyl-AAPF-4-nitroanilide + H2O -> succinyl-AAPF + 4-nitroaniline; Homo sapiens [Thorpe 2018]
- succinyl-AAPL-4-nitroanilide + H2O -> succinyl-AAPL + 4-nitroaniline; Homo sapiens [Thorpe 2018]
- succinyl-Ala-Ala-Phe-p-nitroanilide + H2O -> ?; Homo sapiens [Maison 1991]
- succinyl-Ala-Ala-Pro-Leu-p-nitroanilide + H2O -> ?; Oryctolagus cuniculus [Cavarra 1995]
- succinyl-Ala-Ala-Pro-Phe-4-nitroanilide + H2O -> ?; Homo sapiens [Ledoux 2003]
- succinyl-Ala-Ala-Pro-Phe-p-nitroanilide + H2O -> ?; Homo sapiens, Oryctolagus cuniculus, Canis lupus familiaris, Rattus norvegicus [Duranton 1998, Ermolieff 1994, Hogg 1993, Groutas 1992, Cavarra 1995, Bjoerk 1991, Bjoerk 1990]
- succinyl-Ala-Ala-Pro-Phe-thiobenzyl ester + H2O => ?; Homo sapiens [Ledoux 2003]
- succinyl-alanyl-alanyl-prolyl-phenylalanyl-aminomethyl-coumarin + H2O -> ? (a fluorogenic substrate); Mus musculus [Burster 2007]
- succinyl-LLVY-4-nitroanilide + H2O -> succinyl-LLVY + 4-nitroaniline; Homo sapiens [Thorpe 2018]
- succinyl-Phe-Leu-Phe-p-nitroanilide + H2O -> ?; Rattus norvegicus [Bjoerk 1990]
- succinyl-Phe-Leu-Phe-thiobenzyl ester + H2O -> ?; Homo sapiens [Miyata 2007]
- tetanus toxin C-fragment + H2O -> ? (assay at pH 5.0, 37°C); Homo sapiens [Reich 2009]
- the enzyme does not hydrolyze high-density lipoprotein; products: (not stated); Homo sapiens, Mus musculus [Wang 2014]
- thrombospondin + H2O -> peptide fragments (preferred substrate, 180 kDa substrate in extracellular matrix of human umbilical vein endothelial cells and platelets; product: 155 kDa and 25 kDa); Homo sapiens [Bonnefoy 2000]
- von Willebrand factor + H2O -> peptide fragments (280 kDa substrate in extracellular matrix of human umbilical vein endothelial cells and platelets; product: 260-177 kDa and 177-136 kDa); Homo sapiens [Bonnefoy 2000]

Metals and ions:
- Ca2+; Homo sapiens [Miyata 2007, Gale 2008]
- Ca2+ (enzyme triggers calcium mobilization); Homo sapiens [Sambrano 2000]
- Na+ (enhances the ionic interaction and binding affinity and thereby increases the inhibitory effect of glycosaminiglycans and heparin-like dextran derivatives depending on the nature of chemical groups substituted to the dextran); Homo sapiens [Ledoux 2003]

Activators (+):
- cathepsin G activity in samples from activated lymphocytes increases slowly with age of patients, both in intra- and extracellular compartments; Homo sapiens [Peterszegi 2008]
- lactoferrin (allosteric enhancer of the proteolytic activity of the enzyme with highest enhancing capacity under acidic (pH 5.0) conditions at 0.0025-0.25 mg/ml); Homo sapiens [Eipper 2016]
- N-formylmethionyl-leucyl-phenylalanine (induces release of enzyme from neutrophils); Homo sapiens [Sambrano 2000]
- platelet-activating factor (induces release of enzyme from neutrophils); Homo sapiens [Sambrano 2000]

Inhibitors (-):
- 5kD heparin fragment protects against inhibition by alpha1-antichymotrypsin inhibitor, eglin c and alpha1-proteinase inhibitor; kinetic mechanism of inhibition; Homo sapiens [Ermolieff 1994]
- inhibition mechanism and kinetics, effect of ionic strength; Homo sapiens [Ledoux 2003]
- inhibition mechanisms, overview; Homo sapiens [Korkmaz 2008a]
- inhibitors from soybean and lima-bean; Homo sapiens, Rattus norvegicus [Tschesche 1984, Barrett 1981, Virca 1984]
- kinetic mechanism of inhibition; Homo sapiens [Duranton 1998, Hogg 1993]
- no inhibition by EDTA and leupeptin both at 0.1 mM; Canis lupus familiaris [Berlov 2001]
- no inhibition by plasminogen activator inhibitor-1; Homo sapiens [Stefansson 2004]
- no inhibition by von-Willebrand factor; Homo sapiens [Gale 2008]
- no inhibitory effect: diphenyl (1-[[(benzyloxy)carbonyl]amino]-4-carbamimidamidobutyl)phosphonate; Homo sapiens [Sienczyk 2008]
- structural features of inhibition, high-throughput screening of a diverse chemical library, lead structure is bis-naphthyl beta-ketophosphoric acid; Homo sapiens [Greco 2002]
- sulfonate and phosphate esters; Homo sapiens [Groutas 1992]
- when microglia are treated with interferon-gamma to mimic a T helper type 1-biased cytokine milieu in multiple sclerosis, CatG is drastically down-regulated resulting in significantly increased stability of myelin basic protein and a selective lack of CatG-derived proteolytic fragments, inhibition of serine proteases eliminates differences in lysosomal MBP-processing between resting and IFN-gamma-stimulated microglia; Mus musculus [Burster 2007]
- wild type mouse cathepsin G is not inhibited by Lys16-aprotinin; Mus musculus [Raymond 2010]
- 11-oxo-beta-boswellic acid (0.01 mM, 30% cathepsin G activity compared to control); Homo sapiens [Tausch 2009]
- 2-(N-methyl)benzylamino-3,1-benzoxazin-4-one (strongest inhibition); Homo sapiens [Gutschow 2002]
- 2-amino-3,1-benzoxazin-4-ones (non-covalent complex formation, hydrophobic and basic residues at position 2, kinetics of acylation and desacylation, binding at the enzyme's active site); Homo sapiens [Gutschow 2002]
- 3-O-acetyl-11-oxo-beta-boswellic acid (0.01 mM, 15% cathepsin G activity compared to control); Homo sapiens [Tausch 2009]
- 3-O-acetyl-beta-boswellic acid (0.01 mM, 5% cathepsin G activity compared to control); Homo sapiens [Tausch 2009]
- 4-(2-aminoethyl)benzenesulfonyl fluoride hydrochloride; Homo sapiens [Dabek 2009]
- 6-((1'R)-camphanyl)amino-2-[(ethylsulfonyl)oxy]-1H-isoindole-1,3-dione; Homo sapiens [Vagnoni 2001]
- 6-((1'R,2'S,5'R)-menthyloxycarbonyl)amino-2-[(ethylsulfonyl)oxy]-1H-isoindole-1,3-dione; Homo sapiens [Vagnoni 2001]
- 6-((1'S)-camphanyl)amino-2-[(ethylsulfonyl)oxy]-1H-isoindole-1,3-dione (selective inhibition); Homo sapiens [Vagnoni 2001]
- 6-((1'S,2'R,5'S)-menthyloxycarbonyl)amino-2-[(ethylsulfonyl)oxy]-1H-isoindole-1,3-dione; Homo sapiens [Vagnoni 2001]
- 6-(benzoyl)amino-2-[(ethylsulfonyl)oxy]-1H-isoindole-1,3-dione (selective inhibition); Homo sapiens [Vagnoni 2001]
- 6-(N-tosyl-L-phenylalanyl)amino-2-[(ethylsulfonyl)oxy]-1H-isoindole-1,3-dione; Homo sapiens [Vagnoni 2001]
- 6-(N-tosyl-L-valinyl)amino-2-[(ethylsulfonyl)oxy]-1H-isoindole-1,3-dione; Homo sapiens [Vagnoni 2001]
- [2-(3-[(3-benzoylamino-propyl)-methyl-carbamoyl]-naphthalen-2-yl)-1-naphthalen-1-yl-2-oxo-ethyl]-phosphonic acid; Homo sapiens [Greco 2002]
- [2-(3-[(piperidin-4-yl)-methyl-carbamoyl]-naphthalen-2-yl)-1-naphthalen-1-yl-2-oxo-ethyl]-phosphonic acid (reversible, selective, competitive inhibition); Homo sapiens [Greco 2002]
- [2-(3-[methyl-(diphenyl-ethylcarbamoyl-methyl)-carbamoyl]-naphthalen-2-yl)-1-naphthalen-1-yl-2-oxo-ethyl]-phosphonic acid (strong inhibition); Homo sapiens [Greco 2002]
- [2-(3-[methyl-(phenethylcarbamoyl-methyl)-carbamoyl]-naphthalen-2-yl)-1-naphthalen-1-yl-2-oxo-ethyl]-phosphonic acid; Homo sapiens [Greco 2002]
- [2-(3-[methyl[1-(2-naphthoyl)piperidin-4-yl]amino]carbonyl]-2-naphthyl)-1-(1-naphthyl)-2-oxoethyl]phosphonic acid (0.0005 mM, 10% cathepsin G activity compared to control); Homo sapiens [Tausch 2009]
- [2-(3-methylcarbamoyl-naphthalen-2-yl)-1-naphthalen-1-yl-2-oxo-ethyl]-phosphonic acid; Homo sapiens [Greco 2002]
- [2-[3-(benzyl-methyl-carbamoyl)-naphthalen-2-yl]-1-naphthalen-1-yl-2-oxo-ethyl]-phosphonic acid; Homo sapiens [Greco 2002]
- [Nphe,Npip,Nleu]SFTI-1 (0.1 mM); Homo sapiens [Reich 2009]
- [Phe(4-guanidine)]SFTI-1 (0.1 mM); Homo sapiens [Reich 2009]
- alpha-1 proteinase inhibitor; Homo sapiens [Stefansson 2004]
- alpha-1-antichymotrypsin; Homo sapiens [Stefansson 2004]
- alpha1-Aantichymotrypsin; Homo sapiens [Tschesche 1984, Barrett 1981, Duranton 1998, Ermolieff 1994, Maison 1991, Korkmaz 2008a, Miyata 2007]
- alpha1-Aantichymotrypsin (acute phase reactant which is up-regulated during inflammation episodes to compensate for the excess of enzymes released from the actvated neutrophils); Homo sapiens [Robledo 2003]
- alpha1-CT; Homo sapiens [Mambole 2008]
- alpha1-protease inhibitor; Homo sapiens [Korkmaz 2008a]
- Alpha1-proteinase inhibitor; Homo sapiens, Oryctolagus cuniculus, Canis lupus familiaris [Tschesche 1984, Barrett 1981, Duranton 1998, Ermolieff 1994, Cavarra 1995, Bjoerk 1991]
- alpha1alpha2-macroglobulin; Canis lupus familiaris [Bjoerk 1991]
- alpha2-Macroglobulin; Homo sapiens [Tschesche 1984, Barrett 1981, Korkmaz 2008a]
- aspartyl protease inhibitor pepstatin; Homo sapiens [Burster 2010a]
- benzyloxycarbonyl-Gly-Leu-Phe-chloromethyl ketone (i.e. CK-08, specific for cathepsin G); Homo sapiens [Biggs 2001]
- beta-boswellic acid (0.01 mM, 30% cathepsin G activity compared to control); Homo sapiens [Tausch 2009]
- bis(4-ethylphenyl) [[[(benzyloxy)carbonyl]amino](4-carbamimidamidophenyl)methyl]phosphonate; Homo sapiens [Sienczyk 2008]
- bis(4-methoxyphenyl) [[[(benzyloxy)carbonyl]amino](4-carbamimidamidophenyl)methyl]phosphonate (more potent inhibitor for related proteases than cathepsin G); Homo sapiens [Sienczyk 2008]
- bis(4-methylphenyl) [[[(benzyloxy)carbonyl]amino](4-carbamimidamidophenyl)methyl]phosphonate; Homo sapiens [Sienczyk 2008]
- bis(4-tert-butylphenyl) [[[(benzyloxy)carbonyl]amino](4-carbamimidamidophenyl)methyl]phosphonate; Homo sapiens [Sienczyk 2008]
- bis-naphthyl beta-ketophosphoric acid (moderately potent, competitive, reversible, the R-isomer occupies the active site of the enzyme); Homo sapiens [Greco 2002]
- bis[4-(1,1,3,3-tetramethylbutyl)phenyl] [[[(benzyloxy)carbonyl]amino](4-carbamimidamidophenyl)methyl]phosphonate (3% inhibition, 115 microM); Homo sapiens [Sienczyk 2008]
- bis[4-(1-methylethyl)phenyl] [[[(benzyloxy)carbonyl]amino](4-carbamimidamidophenyl)methyl]phosphonate; Homo sapiens [Sienczyk 2008]
- bis[4-(methylsulfanyl)phenyl] ([4-[bis(tert-butoxycarbonyl)carbamimidamido]phenyl][(O-tert-butyl-L-threonyl)amino]methyl)phosphonate; Homo sapiens [Sienczyk 2008]
- bis[4-(methylsulfanyl)phenyl] [[4-[bis(tert-butoxycarbonyl)carbamimidamido]phenyl]([O-tert-butyl-N-[(9H-fluoren-9-ylmethoxy)carbonyl]-L-threonyl]amino)methyl]phosphonate; Homo sapiens [Sienczyk 2008]
- bis[4-(methylsulfanyl)phenyl] [[[(benzyloxy)carbonyl]amino](4-carbamimidamidophenyl)methyl]phosphonate (more potent inhibitor for related proteases than cathepsin G); Homo sapiens [Sienczyk 2008]
- CatG-specific inhibitor I (reversible inhibitor); Homo sapiens [Reich 2009]
- cathepsin G inhibitor I; Homo sapiens, Bos taurus, Mus musculus [Gale 2008, Mambole 2008, Palesch 2011, Faraday 2013]
- chelonianin; Homo sapiens [Korkmaz 2008a]
- chymostatin; Homo sapiens [Stein 1987]

References:
[Tschesche 1984] Tschesche, H.; Wenzel, H.R.; Engelbrecht, S.; Schnabel, E. Cathepsin G (1984), Methods Enzym. Anal. , 3rd Ed. (Bergmeyer, H. U. , ed. ), 5, 164-170.
[Barrett 1981] Barrett, A.J. Cathepsin G (1981), Methods Enzymol., 80, 561-565.
[Virca 1984] Virca, G.D.; Metz, G.; Schnebli, H.P. Similarities between human and rat leukocyte elastase and cathepsin G (1984), Eur. J. Biochem., 144, 1-9.
[Starkey 1976a] Starkey, P.M.; Barrett, A.J. Human cathepsin G (1976), J. Biochem., 155, 273-278.
[Stein 1987] Stein, R.L.; Strimpler, A.M. Slow-binding inhibition of chymotrypsin and cathepsin G by the peptide aldehyde chymostatin (1987), Biochemistry, 26, 2611-2615.
[Duranton 1998] Duranton, J.; Adam, C.; Bieth, J.G. Kinetic mechanism of the inhibition of cathepsin G by alpha 1-antichymotrypsin and alpha 1-proteinase inhibitor (1998), Biochemistry, 37, 11239-11245.
[Ermolieff 1994] Ermolieff, J.; Boudier, C.; Laine, A.; Meyer, B.; Bieth, J.G. Heparin protects cathepsin G against inhibition by protein proteinase inhibitor (1994), J. Biol. Chem., 269, 29502-29508.
[Pidard 1994] Pidard, D.; Renesto, P.; Berndt, M.C.; Rabhi, S.; Clemetsons, K.J.; Chignard, M. Neutrophil proteinase cathepsin G is proteolytically active on the human platelet glycoprotein Ib-IX receptor: characterization of the cleavage sites within the glycoprotein Ib alpha subunit (1994), Biochem. J., 303, 489-498.
[Hogg 1993] Hogg, P.J.; Owensby, D.A.; Chesterman, C.N. Thrombospondin 1 is a tight-binding competitive inhibitor of neutrophil cathepsin G. Determination of the kinetic mechanism of inhibition and localization of cathepsin G binding to the thrombospondin 1 type 3 repeats (1993), J. Biol. Chem., 268, 21811-21818.
[Groutas 1992] Groutas, W.C.; Brubaker, M.J.; Verkataraman, R.; Epp, J.B.; Stang, M.A.; McClenahan, J.J. Inhibitors of human neutrophil cathepsin G: structural and biochemical studies (1992), Arch. Biochem. Biophys., 294, 114-146.
[Cavarra 1995] Cavarra, E.; Santucci, A.; Lungarella, G. Purification and N-terminal amino-acid sequence analysis of rabbit neutrophil cathepsin G (1995), Biol. Chem. Hoppe-Seyler, 376, 371-377.
[Bjoerk 1991] Bjoerk, P.; Ohlsson, K. Release of dog polymorphonuclear leukocyte cathepsin G, normally and in endotoxin and pancreatitic shock. Isolation and partial characterization of dog polymorphonuclear leukocyte cathepsin G (1991), Biol. Chem. Hoppe-Seyler, 372, 419-426.
[Bjoerk 1990] Bjoerk, P.; Ohlsson, K. Purification and N-terminal amino-acid sequence analysis of rat polymorphonuclear leukocyte cathepsin G (1990), Biol. Chem. Hoppe-Seyler, 371, 595-601.
[Maison 1991] Maison, C.M.; Villiers, C.L.; Colomb, M.G. Proteolysis of C3 on U937 cell plasma membranes. Purification of cathepsin G (1991), J. Immunol., 147, 921-926.
[Gutschow 2002] Gutschow, M.; Kuerschner, L.; Pietsch, M.; Ambrozak, A.; Neumann, U.; Gunther, R.; Hofmann, H.J. Inhibition of cathepsin G by 2-amino-3,1-benzoxazin-4-ones: kinetic investigations and docking studies (2002), Arch. Biochem. Biophys., 402, 180-191.
[Tani 2001] Tani, K.; Murphy, W.J.; Chertov, O.; Oppenheim, J.J.; Wang, J.M. The neutrophil granule protein cathepsin G activates murine T lymphocytes and upregulates antigen-specific IG production in mice (2001), Biochem. Biophys. Res. Commun., 282, 971-976.
[Berlov 2001] Berlov, M.N.; Lodygin, P.A.; Andreeva, Y.V.; Kokryakov, V.N. Isolation and some physical and chemical properties of elastase and cathepsin G from dog neutrophils (2001), Biochemistry (Moscow), 66, 1008-1013.
[Vagnoni 2001] Vagnoni, L.M.; Gronostaj, M.; Kerrigan, J.E. 6-Acylamino-2-[(ethylsulfonyl)oxy]-1H-isoindole-1,3-diones mechanism-based inhibitors of human leukocyte elastase and cathepsin G: effect of chirality in the 6-acylamino substituent on inhibitory potency and selectivity (2001), Bioorg. Med. Chem., 9, 637-645.
[Robledo 2003] Robledo, O.; Papaioannou, A.; Ochietti, B.; Beauchemin, C.; Legault, D.; Cantin, A.; King, P.D.; Daniel, C.; Alakhov, V.Y.; Potworowski, E.F.; St-Pierre, Y. ICAM-1 isoforms: specific activity and sensitivity to cleavage by leukocyte elastase and cathepsin G (2003), Eur. J. Immunol., 33, 1351-1360.
[Ledoux 2003] Ledoux, D.; Merciris, D.; Barritault, D.; Caruelle, J.P. Heparin-like dextran derivatives as well as glycosaminoglycans inhibit the enzymatic activity of human cathepsin G (2003), FEBS Lett., 537, 23-29.
[Selim 2001] Selim, T.E.; Ghoneim, H.R.; Abdel Ghaffar, H.A.; Colman, R.W.; Dela Cadena, R.A. High molecular mass kininogen inhibits cathepsin G-induced platelet activation by forming a complex with cathepsin G (2001), Hematol. J., 2, 371-377.
[Greco 2002] Greco, M.N.; Hawkins, M.J.; Powell, E.T.; Almond, H.R., Jr.; Corcoran, T.W.; de Garavilla, L.; Kauffman, J.A.; Recacha, R.; Chattopadhyay, D.; Andrade-Gordon, P.; Maryanoff, B.E. Nonpeptide inhibitors of cathepsin G: optimization of a novel beta-ketophosphonic acid lead by structure-based drug design (2002), J. Am. Chem. Soc., 124, 3810-3811.
[Sambrano 2000] Sambrano, G.R.; Huang, W.; Faruqi, T.; Mahrus, S.; Craik, C.; Coughlin, S.R. Cathepsin G activates protease-activated receptor-4 in human platelets (2000), J. Biol. Chem., 275, 6819-6823.
[Biggs 2001] Biggs, J.R.; Yang, J.; Gullberg, U.; Muchardt, C.; Yaniv, M.; Kraft, A.S. The human brm protein is cleaved during apoptosis: the role of cathepsin G (2001), Proc. Natl. Acad. Sci. USA, 98, 3814-3819.
[Bonnefoy 2000] Bonnefoy, A.; Legrand, C. Proteolysis of subendothelial adhesive glycoproteins (fibronectin, thrombospondin, and von Willebrand factor) by plasmin, leukocyte cathepsin G, and elastase (2000), Thromb. Res., 98, 323-332.
[Sissi 2006] Sissi, C.; Lucatello, L.; Naggi, A.; Torri, G.; Palumbo, M. Interactions of low-molecular-weight semi-synthetic sulfated heparins with human leukocyte elastase and human Cathepsin G (2006), Biochem. Pharmacol., 71, 287-293.
[Yui 2005] Yui, S.; Tomita, K.; Kudo, T.; Ando, S.; Yamazaki, M. Induction of multicellular 3-D spheroids of MCF-7 breast carcinoma cells by neutrophil-derived cathepsin G and elastase (2005), Cancer Sci., 96, 560-570.
[Stefansson 2004] Stefansson, S.; Yepes, M.; Gorlatova, N.; Day, D.E.; Moore, E.G.; Zabaleta, A.; McMahon, G.A.; Lawrence, D.A. Mutants of plasminogen activator inhibitor-1 designed to inhibit neutrophil elastase and cathepsin G are more effective in vivo than their endogenous inhibitors (2004), J. Biol. Chem., 279, 29981-29987.
[Lesner 2008] Lesner, A.; Wysocka, M.; Guzow, K.; Wiczk, W.; Legowska, A.; Rolka, K. Development of sensitive cathepsin G fluorogenic substrate using combinatorial chemistry methods (2008), Anal. Biochem., 375, 306-312.
[Korkmaz 2008a] Korkmaz, B.; Moreau, T.; Gauthier, F. Neutrophil elastase, proteinase 3 and cathepsin G: physicochemical properties, activity and physiopathological functions (2008), Biochimie, 90, 227-242.
[Burster 2007] Burster, T.; Beck, A.; Poeschel, S.; Oren, A.; Baechle, D.; Reich, M.; Roetzschke, O.; Falk, K.; Boehm, B.O.; Youssef, S.; Kalbacher, H.; Overkleeft, H.; Tolosa, E.; Driessen, C. Interferon-gamma regulates cathepsin G activity in microglia-derived lysosomes and controls the proteolytic processing of myelin basic protein in vitro (2007), Immunology, 121, 82-93.
[Lim 2006] Lim, J.K.; Lu, W.; Hartley, O.; DeVico, A.L. N-terminal proteolytic processing by cathepsin G converts RANTES/CCL5 and related analogs into a truncated 4-68 variant (2006), J. Leukoc. Biol., 80, 1395-1404.
[Wysocka 2007] Wysocka, M.; Legowska, A.; Bulak, E.; Jaskiewicz, A.; Miecznikowska, H.; Lesner, A.; Rolka, K. New chromogenic substrates of human neutrophil cathepsin G containing non-natural aromatic amino acid residues in position P1 selected by combinatorial chemistry methods (2007), Mol. Divers., 11, 93-99.
[Miyata 2007] Miyata, J.; Tani, K.; Sato, K.; Otsuka, S.; Urata, T.; Lkhagvaa, B.; Furukawa, C.; Sano, N.; Sone, S. Cathepsin G: the significance in rheumatoid arthritis as a monocyte chemoattractant (2007), Rheumatol. Int., 27, 375-382.
[Gale 2008] Gale, A.J.; Rozenshteyn, D. Cathepsin G, a leukocyte protease, activates coagulation factor VIII (2008), Thromb. Haemost., 99, 44-51.
[Peterszegi 2008] Peterszegi, G.; Texier, S.; Robert, A.M.; Moulias, R.; Robert, L. Increased elastase and cathepsin G activity in activated lymphocytes from aged patients Role of denutrition and dementia (2008), Arch. Gerontol. Geriatr., 25, 285-298.
[Sienczyk 2008] Sienczyk, M.; Lesner, A.; Wysocka, M.; Legowska, A.; Pietrusewicz, E.; Rolka, K.; Oleksyszyn, J. New potent cathepsin G phosphonate inhibitors (2008), Bioorg. Med. Chem., 16, 8863-8867.
[Wilson 2008] Wilson, T.J.; Nannuru, K.C.; Futakuchi, M.; Sadanandam, A.; Singh, R.K. Cathepsin G enhances mammary tumor-induced osteolysis by generating soluble receptor activator of nuclear factor-kappaB ligand (2008), Cancer Res., 68, 5803-5811.
[Mambole 2008] Mambole, A.; Baruch, D.; Nusbaum, P.; Bigot, S.; Suzuki, M.; Lesavre, P.; Fukuda, M.; Halbwachs-Mecarelli, L. The cleavage of neutrophil leukosialin (CD43) by cathepsin G releases its extracellular domain and triggers its intramembrane proteolysis by presenilin/gamma-secretase (2008), J. Biol. Chem., 283, 23627-23635.
[Korkmaz 2008b] Korkmaz, B.; Attucci, S.; Juliano, M.A.; Kalupov, T.; Jourdan, M.L.; Juliano, L.; Gauthier, F. Measuring elastase, proteinase 3 and cathepsin G activities at the surface of human neutrophils with fluorescence resonance energy transfer substrates (2008), Nat. Protoc., 3, 991-1000.
[Dabek 2009] Dabek, M.; Ferrier, L.; Roka, R.; Gecse, K.; Annahazi, A.; Moreau, J.; Escourrou, J.; Cartier, C.; Chaumaz, G.; Leveque, M.; Ait-Belgnaoui, A.; Wittmann, T.; Theodorou, V.; Bueno, L. Luminal cathepsin g and protease-activated receptor 4: a duet involved in alterations of the colonic epithelial barrier in ulcerative colitis (2009), Am. J. Pathol., 175, 207-214.
[Burster 2010a] Burster, T.; Macmillan, H.; Hou, T.; Schilling, J.; Truong, P.; Boehm, B.O.; Zou, F.; Lau, K.; Strohman, M.; Schaffert, S.; Busch, R.; Mellins, E.D. Masking of a cathepsin G cleavage site in vivo contributes to the proteolytic resistance of major histocompatibility complex class II molecules (2010), Immunology, 130, 436-46.
[Tausch 2009] Tausch, L.; Henkel, A.; Siemoneit, U.; Poeckel, D.; Kather, N.; Franke, L.; Hofmann, B.; Schneider, G.; Angioni, C.; Geisslinger, G.; Skarke, C.; Holtmeier, W.; Beckhaus, T.; Karas, M.; Jauch, J.; Werz, O. Identification of human cathepsin G as a functional target of boswellic acids from the anti-inflammatory remedy frankincense (2009), J. Immunol., 183, 3433-3442.
[Kudo 2009] Kudo, T.; Kigoshi, H.; Hagiwara, T.; Takino, T.; Yamazaki, M.; Yui, S. Cathepsin G, a neutrophil protease, induces compact cell-cell adhesion in MCF-7 human breast cancer cells (2009), Mediators Inflamm., 2009, 850940.
[Reich 2009] Reich, M.; Lesner, A.; Legowska, A.; Sienczyk, M.; Oleksyszyn, J.; Boehm, B.O.; Burster, T. Application of specific cell permeable cathepsin G inhibitors resulted in reduced antigen processing in primary dendritic cells (2009), Mol. Immunol., 46, 2994-2999.
[Palesch 2011] Palesch, D.; Sienczyk, M.; Oleksyszyn, J.; Reich, M.; Wieczerzak, E.; Boehm, B.O.; Burster, T. Was the serine protease cathepsin G discovered by S. G. Hedin in 1903 in bovine spleen? (2011), Acta Biochim. Pol., 58, 39-44.
[Korkmaz 2011] Korkmaz, B.; Jegot, G.; Lau, L.C.; Thorpe, M.; Pitois, E.; Juliano, L.; Walls, A.F.; Hellman, L.; Gauthier, F. Discriminating between the activities of human cathepsin G and chymase using fluorogenic substrates (2011), FEBS J., 278, 2635-2646.
[Raymond 2010] Raymond, W.W.; Trivedi, N.N.; Makarova, A.; Ray, M.; Craik, C.S.; Caughey, G.H. How immune peptidases change specificity: cathepsin G gained tryptic function but lost efficiency during primate evolution (2010), J. Immunol., 185, 5360-5368.
[Zou 2011] Zou, F.; Schaefer, N.; Palesch, D.; Bruecken, R.; Beck, A.; Sienczyk, M.; Kalbacher, H.; Sun, Z.; Boehm, B.O.; Burster, T. Regulation of cathepsin G reduces the activation of proinsulin-reactive T cells from type 1 diabetes patients (2011), PLoS ONE, 6, e22815.
[Wang 2014] Wang, J.; Sjoeberg, S.; Tang, T.T.; Ooerni, K.; Wu, W.; Liu, C.; Secco, B.; Tia, V.; Sukhova, G.K.; Fernandes, C.; Lesner, A.; Kovanen, P.T.; Libby, P.; Cheng, X.; Shi, G.P. Cathepsin G activity lowers plasma LDL and reduces atherosclerosis (2014), Biochim. Biophys. Acta, 1842, 2174-2183.
[Faraday 2013] Faraday, N.; Schunke, K.; Saleem, S.; Fu, J.; Wang, B.; Zhang, J.; Morrell, C.; Dore, S. Cathepsin G-dependent modulation of platelet thrombus formation in vivo by blood neutrophils (2013), PLoS ONE, 8, e71447.
[Groborz 2019] Groborz, K.; Kolt, S.; Kasperkiewicz, P.; Drag, M. Internally quenched fluorogenic substrates with unnatural amino acids for cathepsin G investigation (2019), Biochimie, 166, 103-111 .
[Penczek 2016] Penczek, A.; Sienczyk, M.; Wirtz, C.R.; Burster, T. Cell surface cathepsin G activity differs between human natural killer cell subsets (2016), Immunol. Lett., 179, 80-84 .
[Fu 2017] Fu, Z.; Thorpe, M.; Alemayehu, R.; Roy, A.; Kervinen, J.; de Garavilla, L.; Abrink, M.; Hellman, L. Highly selective cleavage of cytokines and chemokines by the human mast cell chymase and neutrophil cathepsin G (2017), J. Immunol., 198, 1474-1483 .
[Eipper 2016] Eipper, S.; Steiner, R.; Lesner, A.; Sienczyk, M.; Palesch, D.; Halatsch, M.E.; Zaczynska, E.; Heim, C.; Hartmann, M.D.; Zimecki, M.; Wirtz, C.R.; Burster, T. Lactoferrin is an allosteric enhancer of the proteolytic activity of cathepsin G (2016), PLoS ONE, 11, e0151509 .
[Thorpe 2018] Thorpe, M.; Fu, Z.; Chahal, G.; Akula, S.; Kervinen, J.; de Garavilla, L.; Hellman, L. Extended cleavage specificity of human neutrophil cathepsin G A low activity protease with dual chymase and tryptase-type specificities (2018), PLoS ONE, 13, e0195077 .